Organism: Staphylococcus aureus (strain N315)

Sub-pathway: D-fructose 6-phosphate from D-ribulose 5-phosphate and formaldehyde
Step 1 of 2: 3-hexulose-6-phosphate synthase, gene SA0528, UniProt Q7A774, EC 4.1.2.43
  D-ribulose 5-phosphate + formaldehyde = D-arabino-hex-3-ulose 6-phosphate [RHEA:25201]

Pathway: formaldehyde assimilation via RuMP pathway (one-carbon metabolism) in Staphylococcus aureus (strain N315).
